Organism: Dehalococcoides mccartyi (strain CBDB1)

Member: Acyl carrier protein, gene acpP (cbdbA1208), UniProt Q3ZYI8
  Location: Cytoplasm
  Function: Carrier of the growing fatty acid chain in fatty acid biosynthesis.
  Evidence for the pathway: by sequence model

Pathway: fatty acid biosynthesis (lipid metabolism) in Dehalococcoides mccartyi (strain CBDB1).
